Olfr1273-ps (MGI:MGI:3031107)
Organism: Mus musculus
Type: Gene Ontology causal activity model

Annotated activities:
- Or4b1c acts causally upstream of or within G protein-coupled receptor signaling pathway [sequence alignment: PMID 14611657]
- Or4b1c acts causally upstream of or within sensory perception of smell [sequence alignment: PMID 14611657]
- Or4b1c has olfactory receptor activity [sequence alignment: PMID 14611657]
Other statements:
- Or4b1c (located in membrane) [sequence alignment: PMID 14611657]